Organism: Yersinia pestis bv. Antiqua (strain Angola)

Sub-pathway: L-glutamate and succinate from L-arginine
Step 1 of 5: Arginine N-succinyltransferase, gene astA (YpAngola_A2519), UniProt A9QZ62, EC 2.3.1.109
  succinyl-CoA + L-arginine = N(2)-succinyl-L-arginine + CoA + H(+) [RHEA:15185]
  Function: Catalyzes the transfer of succinyl-CoA to arginine to produce N(2)-succinylarginine.
  Evidence for the pathway: by sequence model
Step 2 of 5: N-succinylarginine dihydrolase, gene astB (YpAngola_A2517), UniProt A9QZ60, EC 3.5.3.23
  N(2)-succinyl-L-arginine + 2 H2O + 2 H(+) = N(2)-succinyl-L-ornithine + 2 NH4(+) + CO2 [RHEA:19533]
  Evidence for the pathway: by sequence model
Step 3 of 5: Succinylornithine transaminase, gene astC (YpAngola_A2520), UniProt A9QZ63, EC 2.6.1.81
  N(2)-succinyl-L-ornithine + 2-oxoglutarate = N-succinyl-L-glutamate 5-semialdehyde + L-glutamate [RHEA:16953]
  Cofactors: pyridoxal 5'-phosphate
  Evidence for the pathway: by sequence model
Step 4 of 5: N-succinylglutamate 5-semialdehyde dehydrogenase, gene astD (YpAngola_A2518), UniProt A9QZ61, EC 1.2.1.71
  N-succinyl-L-glutamate 5-semialdehyde + NAD(+) + H2O = N-succinyl-L-glutamate + NADH + 2 H(+) [RHEA:10812]
  Function: Catalyzes the NAD-dependent reduction of succinylglutamate semialdehyde into succinylglutamate.
  Evidence for the pathway: by sequence model
Step 5 of 5: Succinylglutamate desuccinylase, gene astE (YpAngola_A2516), UniProt A9QZ59, EC 3.5.1.96
  N-succinyl-L-glutamate + H2O = L-glutamate + succinate [RHEA:15169]
  Cofactors: Zn(2+)
  Function: Transforms N(2)-succinylglutamate into succinate and glutamate.
  Evidence for the pathway: by sequence model

Pathway: L-arginine degradation via AST pathway (amino-acid degradation) in Yersinia pestis bv. Antiqua (strain Angola).
